CRH1 (SGD:S000003421)
GO-CAM causal activity model. Organism: Saccharomyces cerevisiae S288C.

Annotated activities:
- CRH1 has glycosyltransferase activity [PMID 18694928]
- CRH1 acts in chitin metabolic process [PMID 18694928]
- CRH1 acts in fungal-type cell wall organization [PMID 18694928]
Other statements:
- CRH1 (located in cell periphery) [PMID 26928762]
- CRH1 (located in fungal-type cell wall) [PMID 10757808]
- CRH1 (located in incipient cellular bud site) [PMID 10757808]